Regulated entity: NTRK1
Type: protein
Organism: Homo sapiens
Identifier: P04629
Protein name: High affinity nerve growth factor receptor

Curated causal relations that act on it:
NGF (Beta-nerve growth factor) up-regulates NTRK1 by binding.
  Evidence (PMID 11114882; Homo sapiens): Ngf is the preferred ligand for trka, bdnf and nt4/5 are preferred for trkb, and nt3 for trkc (barbacid 1994). These specificities are not absolute, and nt3 is also a ligand for trka and trkb.

NTF4 (Neurotrophin-4) up-regulates NTRK1 by binding.
  Evidence (PMID 11114882; Homo sapiens): Ngf is the preferred ligand for trka, bdnf and nt4/5 are preferred for trkb, and nt3 for trkc (barbacid 1994). These specificities are not absolute, and nt3 is also a ligand for trka and trkb.

FYN (Tyrosine-protein kinase Fyn) up-regulates the activity of NTRK1 by phosphorylation.
  Evidence (PMID 16860569; Homo sapiens): Here, we demonstrate that Fyn can directly phosphorylate the intracellular domain of TrkA and that its kinase activity towards Trk is increased by GPCR stimulation ( Fig. 4 ).

NTRK1 (High affinity nerve growth factor receptor) up-regulates NTRK1 by phosphorylation at Tyr496 (HIIENPQyFSDACVH), Tyr680 (RDIYSTDyYRVGGRT), Tyr681 (DIYSTDYyRVGGRTM), Tyr791 (LAQAPPVyLDVLG), Tyr676 (FGMSRDIySTDYYRV).
  Evidence (PMID 9099755; Homo sapiens): In vitro studies indicate that trka autophosphorylates at tyrosines 490, 670, 674, 675, and 785

SRC (Proto-oncogene tyrosine-protein kinase Src) up-regulates the activity of NTRK1 by phosphorylation.
  Evidence (PMID 20219970; Homo sapiens): Direct phosphorylation of TrkA by Src family kinases has been demonstrated in vitro, and our studies suggest that Src may lead to selective activation of TrkA.

RAB7A (Ras-related protein Rab-7a) down-regulates the activity of NTRK1 by binding.
  Evidence (PMID 16306406; Rattus norvegicus): Endogenous TrkA and Rab7 form a complex. Inhibition of Rab7 potentiates the signaling of TrkA in response to brief stimulations with NGF

LSM-1231 (chemical) down-regulates the activity of NTRK1 by chemical inhibition.
  Evidence (PMID 22037378; in vitro): Our data set represents the most detailed comprehensive assessment of the reactivity of known and clinical kinase inhibitors across the kinome published to date.   The data also show that for at least 15 of the 27 kinases that are the primary, intended targets for the compounds tested and that are represented in the assay panel, selective inhibitors, as assessed by both absolute selectivity across the kinome and selectivity relative to the primary target, are among the 72 tested here.

anthra[1,9-cd]pyrazol-6(2H)-one (chemical) down-regulates NTRK1 by chemical inhibition.
  Evidence (PMID 21159646; Homo sapiens): In comparison, in the same assay conditions, the previously reported mps1 inhibitor sp600125 (13) was 10-fold less potent than nms-p715 on mps1 and, in addition, it was highly unspecific, being more active on at least 12 kinases including mitotic kinases.

regorafenib (chemical) down-regulates the activity of NTRK1 by chemical inhibition.
  Evidence (PMID 24756792; Homo sapiens): In biochemical in vitro or cell-based assays, Regorafenib or its major human active metabolites M-2 and M-5 inhibited the activity of RET,VEGFR 1-3, KIT, PDGFR-alpha, PDGFR-beta, FGFR1, FGFR2, TIE2, DDR2, TrkA, Eph2A, RAF-1, BRAF, BRAFV600E, SAPK2, PTK5, and Abl at concentrations that can be achieved clinically.

DUSP26 (Dual specificity protein phosphatase 26) down-regulates the activity of NTRK1 by dephosphorylation.
  Evidence (PMID 28701747; Homo sapiens): NEAP and DUSP26 dephosphorylated TrkA and FGFR1 directly. We found that NEAP, but not its phosphatase-defective mutant, suppressed nerve growth factor (NGF) receptor TrkA and fibroblast growth factor receptor 1 (FGFR1) activation in PC12 cells

PTPN1 (Tyrosine-protein phosphatase non-receptor type 1) down-regulates the activity of NTRK1 by dephosphorylation.
  Evidence (PMID 28919207; Homo sapiens): PTP1B inactivation prevents TrkA exit from soma and causes receptor degradation, suggesting a " gate-keeper " mechanism that ensures targeting of inactive receptors to axons to engage with ligand. We identify a gate keeping mechanism in which TrkA receptors, destined for transcytosis, are dephosphorylated in neuronal soma by the ER-resident tyrosine phosphatase, PTP1B.

PTPN6 (Tyrosine-protein phosphatase non-receptor type 6) down-regulates the activity of NTRK1 by dephosphorylation at Tyr680 (RDIYSTDyYRVGGRT), Tyr681 (DIYSTDYyRVGGRTM); target modified by phosphorylation: tyr496.
  Evidence (PMID 14662744; Rattus norvegicus): Here, we identify SHP-1 as a phosphotyrosine phosphatase that negatively regulates TrkA. SHP-1 formed complexes with TrkA at Y490, and dephosphorylated it at Y674/675.

CBLB (E3 ubiquitin-protein ligase CBL-B) down-regulates the quantity of NTRK1 by ubiquitination.
  Evidence (PMID 35288194; Homo sapiens): Cbl-b modulated TrkA ubiquitination and function in the dorsal root ganglion of mice. Viral expression of constitutively active Cbl-b in DRGs of osteoarthritic mice effectively repressed TrkA protein level and more importantly, alleviated mechanical allodynia and heat hyperalgesia.